# tyrosine-protein kinase SgK223
KEGG ortholog K17537
Symbol: SGK223
EC: 2.7.10.2

Functional classification:
* KEGG Orthology (KO) > Brite Hierarchies > Protein families: metabolism > Protein kinases
* Enzymes > 2. Transferases > 2.7  Transferring phosphorus-containing groups > 2.7.10  Protein-tyrosine kinases > 2.7.10.2  non-specific protein-tyrosine kinase
* Protein kinases > Serine/threonine kinases: Other > NKF3 family

Genes in model organisms:
* Homo sapiens (human): PRAG1
* Mus musculus (house mouse): Prag1
* Rattus norvegicus (rat): Prag1

References:
* Tanaka H et al. Pragmin, a novel effector of Rnd2 GTPase, stimulates RhoA activity. J Biol Chem 281:10355-64 (2006) doi:10.1074/jbc.M511314200
